Organism: Homo sapiens

Complexes listed under this subunit:
- [this subunit] x4, BAG6 x4 [PDB; PDB:4x86, PDB:4wwr]

Subunit: UBL4A